Curated chemical-gene interactions, Comparative Toxicogenomics Database
Organism: Homo sapiens

The compound results in increased activity of protein:
- ESR1 (PMID 29066353)

Interactions in context:
- the compound inhibits the reaction [Estradiol results in increased activity of ESR1 protein] (PMID 29066353)

Compound: 4-(3',6'-dimethyl-3'-heptyl)phenol (MeSH C516998)
